A compound

Properties:
Formula: C46H56N4O10
Exact mass: 824.3996
Mol weight: 824.96

Reactions:
Vinblastine <=> this compound (R05860)

Pathways:
Indole alkaloid biosynthesis (map00901)
Metabolic pathways (map01100)
Biosynthesis of secondary metabolites (map01110)

Classification:
Phytochemical compounds > Alkaloids > Alkaloids derived from tryptophan and anthranilic acid > Indole alkaloids
Natural toxins > Phytotoxins > Alkaloids > Indole alkaloids
Secondary metabolites in pathway maps [br08011.html] > Biosynthetic pathways and modules of secondary metabolites

This compound is Vincristine.
KEGG compound C07204
Also called: 22-Oxovincaleukoblastine; Leurocristine

Comment:
Same as: D08679

Cross-references:
CAS: 57-22-7
PubChem: 9413
KNApSAcK: C00001783
NIKKAJI: J10.132J
